Reaction: S-Adenosyl-L-methionine + 24-Methylenecycloartanol <-> S-Adenosyl-L-homocysteine + 24-Methylene lophenol (SABIO-RK)
MetaNetX Reaction: MNXR131219

Glycine max: 24-methylenesterol C-methyltransferase (EC 2.1.1.143), Q43445. Source: Biosynthesis of phytosterols. Kinetic mechanism for the enzymatic C-methylation of sterols (PMID 12807886).
  - 24-Methylenecycloartanol + S-Adenosyl-L-methionine => S-Adenosyl-L-homocysteine + 24-Methylene lophenol; rate law Michaelis-Menten; recombinant; pH 7.5, 35 °C; Km(24-Methylenecycloartanol) 2.2e-05 M, concentration(S-Adenosyl-L-methionine) 5e-05 M, concentration(24-Methylenecycloartanol) 5e-06 to 0.0002 M, Vmax 2.333e-13 mol/s